# XylR regulon

Organism: Thermotoga neapolitana DSM 4359
Source: RegPrecise 3
Regulator type: Transcription factor
Regulation mode: repressor
Size: 26 genes in 8 operons
Method: comparative genomics reconstruction; positions are relative to the first gene's start codon

Regulated operons:
Operon xtpN-xtpN-bgaL
  Site: AaaATTgtTTGgtAgaAAAaAAg at -65 (score 4.3)
  xtpN (CTN_0379): Predicted xylose oligosaccharide ABC transporter, substrate-binding component
  xtpN (CTN_0378): Predicted xylose oligosaccharide ABC transporter, substrate-binding component
  bgaL (CTN_0377): Beta-galactosidase (EC 3.2.1.23)
Operon xynA3
  Site: GTTTTTTCCTTTCTGAAAATAAC at -41 (score 5.2)
  xynA3 (CTN_1302): Endo-1,4-beta-xylanase C precursor (EC 3.2.1.8)
Operon xylA-TM1668
  Site: ATAATTGATTGATAGAAAAAATT at -38 (score 5)
  xylA (CTN_0720): Xylose isomerase (EC 5.3.1.5)
  TM1668 (CTN_0719): conserved hypothetical protein
Operon xylR-adhB-xylF
  Site: ATTAATTCCTGCATATAATTAAT at -34 (score 5.1)
  xylR (CTN_0581): Xylose-responsive transcription regulator, ROK family
  adhB (CTN_0580): Iron-containing alcohol dehydrogenase
  xylF (CTN_0578): Xylose ABC transporter, permease component
Operon xloE-xloF-xloG-xloK-xloL-CTN_0617-xyl3-axeA
  Site: AATATTTCCCGAAAGGAAAAAAT at -52 (score 5.8)
  xloE (CTN_0622): Xylose oligosaccharides ABC transporter, sugar-binding protein
  xloF (CTN_0621): Xylose oligosaccharides ABC transporter, permease protein 1
  xloG (CTN_0620): Xylose oligosaccharides ABC transporter, permease protein 2
  xloK (CTN_0619): Xylose oligosaccharides ABC transporter, ATP-binding protein 1
  xloL (CTN_0618): Xylose oligosaccharides ABC transporter, ATP-binding protein 2
  CTN_0617: Endo-1,3-beta-xylanase
  xyl3 (CTN_0616): Beta-xylosidase (EC 3.2.1.37)
  axeA (CTN_0615): Acetyl xylan esterase (EC 3.1.1.41)
Operon xynB
  Site: ATTTTTTCCTTTCGGGAAATATT at -190 (score 5.8)
  xynB (CTN_0623): Endo-1,4-beta-xylanase B ( EC 3.2.1.8 )
Operon xynA1
  Site: ATTTTTTCTCCGTAAGAAATAAC at -41 (score 5.3)
  xynA1 (CTN_0632): Endo-1,4-beta-xylanase A precursor (EC 3.2.1.8)
Operon CTN_0633-xtpF-xtpG-xtpK-xtpL-xtpE-aguA
  Site: GTTATTTCTTACGGAGAAAAAAT at -245 (score 5.3)
  CTN_0633: Transposase, IS605 OrfB family
  xtpF (CTN_0634): Xylan oligosaccharide ABC transporter, permease component 1
  xtpG (CTN_0635): Xylan oligosaccharide ABC transporter, permease component 2
  xtpK (CTN_0636): Xylan oligosaccharide ABC transporter, ATP-binding protein 1
  xtpL (CTN_0637): Xylan oligosaccharide ABC transporter, ATP-binding protein 2
  xtpE (CTN_0638): Xylan oligosaccharide ABC transporter, substrate-binding component
  aguA (CTN_0639): Alpha-glucuronidase (EC 3.2.1.139)

Biological process: Xylose utilization
Effector: Xylose; Glucose
Regulator family: ROK
Regulator locus tag: CTN_0581
Regulog: XylR - Thermotogales
